A biochemical reaction

Equation
all-trans-Octaprenyl diphosphate + Isopentenyl diphosphate <=> Diphosphate + all-trans-Nonaprenyl diphosphate

Compounds
  Diphosphate (C00013, H4P2O7)
  Isopentenyl diphosphate (C00129, C5H12O7P2)
  all-trans-Nonaprenyl diphosphate (C04145, C45H76O7P2)
  all-trans-Octaprenyl diphosphate (C04146, C40H68O7P2)

Substrate-product pairs
  Isopentenyl diphosphate / all-trans-Nonaprenyl diphosphate (RC00279)

Name of this reaction: (E)-octaprenyl-diphosphate:isopentenyl-diphosphate octaprenyltranstransferase
KEGG reaction R07267

Enzymes
  (EC 2.5.1.-)

Comment
  The last step of the reactions R09250 and R09251.
